D-sorbitol 6-phosphate:NADP+ 1-oxidoreductase
KEGG reaction R00834

## Equation
Sorbitol 6-phosphate + NADP+ <=> D-Glucose 6-phosphate + NADPH + H+

## Compounds
- NADPH (C00005, C21H30N7O17P3)
- NADP+ (C00006, C21H29N7O17P3)
- H+ (C00080, H)
- D-Glucose 6-phosphate (C00092, C6H13O9P)
- Sorbitol 6-phosphate (C01096, C6H15O9P)

## Substrate-product pairs
- NADPH / NADP+ (RC00001)
- D-Glucose 6-phosphate / Sorbitol 6-phosphate (RC00108)

## Enzymes
- aldose-6-phosphate reductase (NADPH) (EC 1.1.1.200)

## Cross-references
- RHEA: 20040
